MNXR181155: alcohol dehydrogenase [NAD(P)+]

Reaction: NADH + decanal = (1R,2S,4S)-neoisodihydrocarveol + NAD(+)
Not balanced or not checked.
Compounds:
- NADH (MNXM10; chebi:57945), C21H27N7O14P2, charge -2, SMILES NC(=O)C1=CN([C@@H]2O[C@H](COP(=O)([O-])OP(=O)([O-])OC[C@H]3O[C@@H](N4C=NC5=C4N=CN=C5N)[C@H](O)[C@@H]3O)[C@@H](O)[C@H]2O)C=CC1
- decanal (MNXM7260; chebi:31457), C10H20O, charge 0, SMILES CCCCCCCCCC=O
- (1R,2S,4S)-neoisodihydrocarveol (MNXM4904; chebi:153), C10H18O, charge 0, SMILES C=C(C)[C@H]1CC[C@@H](C)[C@@H](O)C1
- NAD(+) (MNXM8; chebi:57540), C21H26N7O14P2, charge -1, SMILES NC(=O)C1=CC=C[N+]([C@@H]2O[C@H](COP(=O)([O-])OP(=O)([O-])OC[C@H]3O[C@@H](N4C=NC5=C4N=CN=C5N)[C@H](O)[C@@H]3O)[C@@H](O)[C@H]2O)=C1
EC numbers: 1.1.1.71 (alcohol dehydrogenase [NAD(P)(+)])

The same reaction in each source database:
- ModelSEED rxn35819 (alcohol dehydrogenase [NAD(P)+]; ALCOHOL-DEHYDROGENASE-NADP+-RXN.c.metaexp.CPD-10033_CPD-8490_NAD_NADH; alcohol dehydrogenase [NAD(P)]; alcohol:NAD(P)+ oxidoreductase; aldehyde reductase (NADPH/NADH); retinal reductase): NAD + 3 H+ + (1R,2S,4S)- Neoiso-dihydrocarveol = NADH + Decanal
